# 13-cis-Retinoic acid
Organism: Homo sapiens

Receptors in cell-cell communication lists:
RXRA (Retinoic acid receptor RXR-alpha): listed by MEBOCOST, MetaLinksDB; metabolite nuclear receptor; metabolite activation; score 734
HTR2B (5-hydroxytryptamine receptor 2B): listed by MetaLinksDB; metabolite binding; score 304
NR1I2 (Nuclear receptor subfamily 1 group I member 2): listed by MetaLinksDB; metabolite activation; score 700
RARA (Retinoic acid receptor alpha): listed by MetaLinksDB; metabolite binding; score 848
RXRB (Retinoic acid receptor RXR-beta): listed by MEBOCOST; metabolite nuclear receptor
RXRG (Retinoic acid receptor RXR-gamma): listed by MEBOCOST; metabolite nuclear receptor